Pathway: S-adenosylmethioninamine biosynthesis
Organism: Acidithiobacillus ferrooxidans (strain ATCC 23270 / DSM 14882 / CIP 104768 / NCIMB 8455) (Ferrobacillus ferrooxidans (strain ATCC 23270))

Class: Amine and polyamine biosynthesis

Sub-pathway: S-adenosylmethioninamine from S-adenosyl-L-methionine
Step 1 of 1: S-adenosylmethionine decarboxylase proenzyme, gene speH (AFE_0157), UniProt B7J3Q3, EC 4.1.1.50
  S-adenosyl-L-methionine + H(+) = S-adenosyl 3-(methylsulfanyl)propylamine + CO2 [RHEA:15981]
  Cofactors: pyruvate
  Function: Catalyzes the decarboxylation of S-adenosylmethionine to S-adenosylmethioninamine (dcAdoMet), the propylamine donor required for the synthesis of the polyamines spermine and spermidine from the diamine putrescine.
  Evidence for the pathway: by sequence model
